CHRM1: pathway-derived functional interactions
Reactome functional interaction network. Organism: Homo sapiens.

CHRM1 acts on [catalysis] PKN1, PKN2, PKN3, PRKCA, PRKCB, PRKCD, PRKCE, PRKCG, PRKCH, PRKCI, PRKCQ, PRKCZ.
CHRM1 is acted on by [activation] GRK2.
CHRM1 is acted on by [catalysis, shared input] CYSLTR1, CYSLTR2.
CHRM1 is functionally linked, without direction, to [same complex, same reaction] AGRN, ARHGEF6, ARHGEF7, CCL11, CCL4, DAG1, DMD, EDN1, F2, FLJ00404, ITGB1, JAK2, LAMA3, LAMA5, LAMC1, LAMC2, PAK2, PAK3, PAK4, PAK5, PAK6, RAPSN.
CHRM1 is functionally linked, without direction, to [same complex, shared input] GNA11, GNA14, GNA15, GNAQ, GNB1, GNG10, GNG12, GNG13, GNG2, GNG3, GNG4, GNG5, GNG7, GNG8, GNGT1, GNGT2.
CHRM1 is functionally linked, without direction, to [same complex] GNAS.